Lead (part 6 of 6)
Mus musculus, Comparative Toxicogenomics Database, MeSH D007854

- [[lead acetate results in increased abundance of Lead] which affects pyruvate metabolic process] which results in decreased abundance of Pyruvic Acid, in Testis (PMID 34508822)
- Lead affects pyruvate metabolic process, in Liver (PMID 29529432)
- [Lead affects pyruvate metabolic process] which results in increased abundance of Pyruvic Acid, in Liver (PMID 29529432)
- [Zinc Acetate results in increased abundance of Zinc] inhibits the reaction [[[lead acetate results in increased abundance of Lead] which affects pyruvate metabolic process] which results in decreased abundance of Pyruvic Acid], in Testis (PMID 34508822)
- [lead chloride results in increased abundance of Lead] which results in decreased reactive oxygen species biosynthetic process, in Testis, Mitochondria (PMID 31647946)
- Acetylcysteine inhibits the reaction [[cupric chloride results in increased abundance of Copper] promotes the reaction [[[lead acetate results in increased abundance of Lead] which results in increased reactive oxygen species metabolic process] which results in increased abundance of Reactive Oxygen Species]], in Neurons, Cell Line, Transformed (PMID 40010429)
- Acetylcysteine inhibits the reaction [[lead acetate results in increased abundance of Lead] promotes the reaction [[[cupric chloride results in increased abundance of Copper] which results in increased reactive oxygen species metabolic process] which results in increased abundance of Reactive Oxygen Species]], in Neurons, Cell Line, Transformed (PMID 40010429)
- [Copper co-treated with Lead co-treated with Cadmium co-treated with Zinc co-treated with Mercury co-treated with Chromium co-treated with Manganese co-treated with Nickel] affects reactive oxygen species metabolic process, in Epidermis, Cell Line (PMID 28035397)
- [[Copper co-treated with Lead co-treated with Cadmium co-treated with Zinc co-treated with Mercury co-treated with Chromium co-treated with Manganese co-treated with Nickel] affects reactive oxygen species metabolic process] which results in increased abundance of Reactive Oxygen Species, in Epidermis, Cell Line (PMID 28035397)
- [cupric chloride results in increased abundance of Copper] promotes the reaction [[[lead acetate results in increased abundance of Lead] which results in increased reactive oxygen species metabolic process] which results in increased abundance of Reactive Oxygen Species], in Neurons, Cell Line, Transformed (PMID 40010429)
- [lead acetate results in increased abundance of Lead] promotes the reaction [[[cupric chloride results in increased abundance of Copper] which results in increased reactive oxygen species metabolic process] which results in increased abundance of Reactive Oxygen Species], in Neurons, Cell Line, Transformed (PMID 40010429)
- [lead acetate results in increased abundance of Lead] which results in increased reactive oxygen species metabolic process, in Neurons, Cell Line, Transformed (PMID 40010429)
- [[lead acetate results in increased abundance of Lead] which results in increased reactive oxygen species metabolic process] which results in increased abundance of Reactive Oxygen Species, in Neurons, Cell Line, Transformed (PMID 40010429)
- mitoquinone inhibits the reaction [[cupric chloride results in increased abundance of Copper] promotes the reaction [[[lead acetate results in increased abundance of Lead] which results in increased reactive oxygen species metabolic process] which results in increased abundance of Reactive Oxygen Species]], in Neurons, Cell Line, Transformed (PMID 40010429)
- mitoquinone inhibits the reaction [[lead acetate results in increased abundance of Lead] promotes the reaction [[[cupric chloride results in increased abundance of Copper] which results in increased reactive oxygen species metabolic process] which results in increased abundance of Reactive Oxygen Species]], in Neurons, Cell Line, Transformed (PMID 40010429)
- tetrathiomolybdate inhibits the reaction [[cupric chloride results in increased abundance of Copper] promotes the reaction [[[lead acetate results in increased abundance of Lead] which results in increased reactive oxygen species metabolic process] which results in increased abundance of Reactive Oxygen Species]], in Neurons, Cell Line, Transformed (PMID 40010429)
- tetrathiomolybdate inhibits the reaction [[lead acetate results in increased abundance of Lead] promotes the reaction [[[cupric chloride results in increased abundance of Copper] which results in increased reactive oxygen species metabolic process] which results in increased abundance of Reactive Oxygen Species]], in Neurons, Cell Line, Transformed (PMID 40010429)
- [lead acetate results in increased abundance of Lead] which affects regulation of DNA methylation, in Heart (PMID 33445541)
- [[lead acetate results in increased abundance of Lead] which affects regulation of DNA methylation] which affects the methylation of RBFOX1 intron, in Heart (PMID 33445541)
- [[lead acetate results in increased abundance of Lead] which affects regulation of DNA methylation] which results in decreased methylation of ACTN4 intron, in Heart (PMID 33445541)
- [[lead acetate results in increased abundance of Lead] which affects regulation of DNA methylation] which results in decreased methylation of ANO2 promoter, in Heart (PMID 33445541)
- [[lead acetate results in increased abundance of Lead] which affects regulation of DNA methylation] which results in decreased methylation of ANP32A exon, in Heart (PMID 33445541)
- [[lead acetate results in increased abundance of Lead] which affects regulation of DNA methylation] which results in decreased methylation of ANP32A intron, in Heart (PMID 33445541)
- [[lead acetate results in increased abundance of Lead] which affects regulation of DNA methylation] which results in decreased methylation of BCAS3 intron, in Heart (PMID 33445541)
- [[lead acetate results in increased abundance of Lead] which affects regulation of DNA methylation] which results in decreased methylation of DOCK4 intron, in Heart (PMID 33445541)
- [[lead acetate results in increased abundance of Lead] which affects regulation of DNA methylation] which results in decreased methylation of LIMS2 promoter, in Heart (PMID 33445541)
- [[lead acetate results in increased abundance of Lead] which affects regulation of DNA methylation] which results in decreased methylation of ME2 intron, in Heart (PMID 33445541)
- [[lead acetate results in increased abundance of Lead] which affects regulation of DNA methylation] which results in decreased methylation of MSI2 intron, in Heart (PMID 33445541)
- [[lead acetate results in increased abundance of Lead] which affects regulation of DNA methylation] which results in decreased methylation of PANTR1 intron, in Heart (PMID 33445541)
- [[lead acetate results in increased abundance of Lead] which affects regulation of DNA methylation] which results in decreased methylation of PRPF19 intron, in Heart (PMID 33445541)
- [[lead acetate results in increased abundance of Lead] which affects regulation of DNA methylation] which results in decreased methylation of TULP2 exon, in Heart (PMID 33445541)
- [[lead acetate results in increased abundance of Lead] which affects regulation of DNA methylation] which results in increased methylation of CRYBG1 intron, in Heart (PMID 33445541)
- [[lead acetate results in increased abundance of Lead] which affects regulation of DNA methylation] which results in increased methylation of DENND3 exon, in Heart (PMID 33445541)
- [[lead acetate results in increased abundance of Lead] which affects regulation of DNA methylation] which results in increased methylation of DENND3 intron, in Heart (PMID 33445541)
- [[lead acetate results in increased abundance of Lead] which affects regulation of DNA methylation] which results in increased methylation of DLGAP2 intron, in Heart (PMID 33445541)
- [[lead acetate results in increased abundance of Lead] which affects regulation of DNA methylation] which results in increased methylation of GALNT2 intron, in Heart (PMID 33445541)
- [[lead acetate results in increased abundance of Lead] which affects regulation of DNA methylation] which results in increased methylation of GALNT2 promoter, in Heart (PMID 33445541)
- [[lead acetate results in increased abundance of Lead] which affects regulation of DNA methylation] which results in increased methylation of KANK1 exon, in Heart (PMID 33445541)
- [[lead acetate results in increased abundance of Lead] which affects regulation of DNA methylation] which results in increased methylation of KANK1 intron, in Heart (PMID 33445541)
- [[lead acetate results in increased abundance of Lead] which affects regulation of DNA methylation] which results in increased methylation of KANK1 promoter, in Heart (PMID 33445541)
- [[lead acetate results in increased abundance of Lead] which affects regulation of DNA methylation] which results in increased methylation of MIR7213 promoter, in Heart (PMID 33445541)
- [[lead acetate results in increased abundance of Lead] which affects regulation of DNA methylation] which results in increased methylation of PDGFB exon, in Heart (PMID 33445541)
- [[lead acetate results in increased abundance of Lead] which affects regulation of DNA methylation] which results in increased methylation of PDGFB intron, in Heart (PMID 33445541)
- [[lead acetate results in increased abundance of Lead] which affects regulation of DNA methylation] which results in increased methylation of PI16 5' UTR, in Heart (PMID 33445541)
- [[lead acetate results in increased abundance of Lead] which affects regulation of DNA methylation] which results in increased methylation of PI16 exon, in Heart (PMID 33445541)
- [[lead acetate results in increased abundance of Lead] which affects regulation of DNA methylation] which results in increased methylation of PI16 intron, in Heart (PMID 33445541)
- [[lead acetate results in increased abundance of Lead] which affects regulation of DNA methylation] which results in increased methylation of PI16 promoter, in Heart (PMID 33445541)
- [[lead acetate results in increased abundance of Lead] which affects regulation of DNA methylation] which results in increased methylation of PRKCE intron, in Heart (PMID 33445541)
- [[lead acetate results in increased abundance of Lead] which affects regulation of DNA methylation] which results in increased methylation of SORCS2 intron, in Heart (PMID 33445541)
- [[lead acetate results in increased abundance of Lead] which affects regulation of DNA methylation] which results in increased methylation of SUN5 promoter, in Heart (PMID 33445541)
- [[lead acetate results in increased abundance of Lead] which affects regulation of DNA methylation] which results in increased methylation of TBC1D14 exon, in Heart (PMID 33445541)
- [[lead acetate results in increased abundance of Lead] which affects regulation of DNA methylation] which results in increased methylation of TBC1D14 intron, in Heart (PMID 33445541)
- [[lead acetate results in increased abundance of Lead] which affects regulation of DNA methylation] which results in increased methylation of TBC1D14 promoter, in Heart (PMID 33445541)
- [lead acetate results in increased abundance of Lead] which affects regulation of gene expression, in Hippocampus (PMID 32458983)
- [lead acetate results in increased abundance of Lead] which affects regulation of lymphoid progenitor cell differentiation, in Lymphoid Progenitor Cells, Lymphoid Tissue, Bone Marrow (PMID 32428222)
- [lead nitrate results in increased abundance of Lead] which affects regulation of mitochondrial membrane potential, in Insulin-Secreting Cells, Cells, Cultured, Mitochondria (PMID 33038468)
- Lead affects regulation of myeloid leukocyte differentiation, in Bone Marrow, Granulocyte-Macrophage Progenitor Cells (PMID 28973681)
- Lead affects regulation of myeloid leukocyte differentiation, in Bone Marrow, Myeloid Progenitor Cells (PMID 28973681)
- [Lead results in increased abundance of Reactive Oxygen Species] which affects regulation of myeloid leukocyte differentiation, in Bone Marrow, Granulocyte-Macrophage Progenitor Cells (PMID 28973681)
- [Lead results in increased expression of IRF8 protein] which affects regulation of myeloid leukocyte differentiation, in Bone Marrow, Myeloid Progenitor Cells (PMID 28973681)
- [Quercetin affects response to lead ion] which results in decreased abundance of Lead, in Brain (PMID 23855546)
- [Quercetin affects response to lead ion] which results in decreased abundance of Lead, in Blood (PMID 23855546)
- [lead acetate results in increased abundance of Lead] which results in decreased retinal cone cell differentiation, in Retinal Neurons (PMID 28050121)
- [lead acetate results in increased abundance of Lead] which results in decreased retinal rod cell differentiation, in Retinal Neurons (PMID 28050121)
- Lead affects social behavior (PMID 26586927)
- [lead chloride results in increased abundance of Lead] promotes the reaction [decabromobiphenyl ether results in decreased social behavior] (PMID 30836164)
- Lead results in decreased social behavior (PMID 35760230)
- [lead acetate results in increased abundance of Lead] which affects spermatogenesis, in Spermatozoa (PMID 36484981)
- [lead acetate results in increased abundance of Lead] which results in decreased spermatogenesis, in Seminiferous Tubules (PMID 32142724)
- [lead acetate results in increased abundance of Lead] which results in decreased spermatogenesis, in Epididymis (PMID 32142724)
- [lead acetate results in increased abundance of Lead] which results in decreased spermatogenesis, in Epididymis, Spermatozoa (PMID 34508822)
- Lead affects spermatogenesis, in Testis, Spermatozoa (PMID 29549816)
- [lead chloride results in increased abundance of Lead] which affects spermatogenesis, in Testis (PMID 31647946)
- Taurine inhibits the reaction [[lead acetate results in increased abundance of Lead] which affects spermatogenesis], in Spermatozoa (PMID 36484981)
- [Zinc Acetate results in increased abundance of Zinc] inhibits the reaction [[lead acetate results in increased abundance of Lead] which results in decreased spermatogenesis], in Epididymis, Spermatozoa (PMID 34508822)
- [lead acetate results in increased abundance of Lead] which results in decreased sperm motility, in Spermatozoa (PMID 36484981)
- Lead results in decreased sperm motility, in Testis, Spermatozoa (PMID 29549816)
- Taurine inhibits the reaction [[lead acetate results in increased abundance of Lead] which results in decreased sperm motility], in Spermatozoa (PMID 36484981)
- [lead chloride results in increased abundance of Lead] which results in decreased succinate dehydrogenase (ubiquinone) activity, in Testis, Mitochondria (PMID 31647946)
- [lead nitrate results in increased abundance of Lead] which results in decreased succinate dehydrogenase (ubiquinone) activity, in Insulin-Secreting Cells, Cells, Cultured, Mitochondria (PMID 33038468)
- Acetylcysteine inhibits the reaction [[cupric chloride results in increased abundance of Copper] inhibits the reaction [[lead acetate results in increased abundance of Lead] which results in increased superoxide dismutase activity]], in Neurons, Cell Line, Transformed (PMID 40010429)
- Acetylcysteine inhibits the reaction [[cupric chloride results in increased abundance of Copper] inhibits the reaction [[[lead acetate results in increased abundance of Lead] which results in increased superoxide dismutase activity] which results in increased activity of SOD1 protein]], in Neurons, Cell Line, Transformed (PMID 40010429)
- Acetylcysteine inhibits the reaction [[cupric chloride results in increased abundance of Copper] inhibits the reaction [[[lead acetate results in increased abundance of Lead] which results in increased superoxide dismutase activity] which results in increased activity of SOD2 protein]], in Neurons, Cell Line, Transformed (PMID 40010429)
- Acetylcysteine inhibits the reaction [[lead acetate results in increased abundance of Lead] inhibits the reaction [[cupric chloride results in increased abundance of Copper] which results in increased superoxide dismutase activity]], in Neurons, Cell Line, Transformed (PMID 40010429)
- Acetylcysteine inhibits the reaction [[lead acetate results in increased abundance of Lead] inhibits the reaction [[[cupric chloride results in increased abundance of Copper] which results in increased superoxide dismutase activity] which results in increased activity of SOD1 protein]], in Neurons, Cell Line, Transformed (PMID 40010429)
- Acetylcysteine inhibits the reaction [[lead acetate results in increased abundance of Lead] inhibits the reaction [[[cupric chloride results in increased abundance of Copper] which results in increased superoxide dismutase activity] which results in increased activity of SOD2 protein]], in Neurons, Cell Line, Transformed (PMID 40010429)
- [cupric chloride results in increased abundance of Copper] inhibits the reaction [[lead acetate results in increased abundance of Lead] which results in increased superoxide dismutase activity], in Neurons, Cell Line, Transformed (PMID 40010429)
- [cupric chloride results in increased abundance of Copper] inhibits the reaction [[[lead acetate results in increased abundance of Lead] which results in increased superoxide dismutase activity] which results in increased activity of SOD1 protein], in Neurons, Cell Line, Transformed (PMID 40010429)
- [cupric chloride results in increased abundance of Copper] inhibits the reaction [[[lead acetate results in increased abundance of Lead] which results in increased superoxide dismutase activity] which results in increased activity of SOD2 protein], in Neurons, Cell Line, Transformed (PMID 40010429)
- [lead acetate results in increased abundance of Lead] inhibits the reaction [[cupric chloride results in increased abundance of Copper] which results in increased superoxide dismutase activity], in Neurons, Cell Line, Transformed (PMID 40010429)
- [lead acetate results in increased abundance of Lead] inhibits the reaction [[[cupric chloride results in increased abundance of Copper] which results in increased superoxide dismutase activity] which results in increased activity of SOD1 protein], in Neurons, Cell Line, Transformed (PMID 40010429)
- [lead acetate results in increased abundance of Lead] inhibits the reaction [[[cupric chloride results in increased abundance of Copper] which results in increased superoxide dismutase activity] which results in increased activity of SOD2 protein], in Neurons, Cell Line, Transformed (PMID 40010429)
- [lead acetate results in increased abundance of Lead] which results in increased superoxide dismutase activity, in Neurons, Cell Line, Transformed (PMID 40010429)
- [[lead acetate results in increased abundance of Lead] which results in increased superoxide dismutase activity] which results in increased activity of SOD1 protein, in Neurons, Cell Line, Transformed (PMID 40010429)
- [[lead acetate results in increased abundance of Lead] which results in increased superoxide dismutase activity] which results in increased activity of SOD2 protein, in Neurons, Cell Line, Transformed (PMID 40010429)
- Lead affects superoxide dismutase activity, in Liver (PMID 23424868)
- Lead affects superoxide dismutase activity, in Kidney (PMID 23424868)
- mitoquinone inhibits the reaction [[cupric chloride results in increased abundance of Copper] inhibits the reaction [[lead acetate results in increased abundance of Lead] which results in increased superoxide dismutase activity]], in Neurons, Cell Line, Transformed (PMID 40010429)
- mitoquinone inhibits the reaction [[cupric chloride results in increased abundance of Copper] inhibits the reaction [[[lead acetate results in increased abundance of Lead] which results in increased superoxide dismutase activity] which results in increased activity of SOD1 protein]], in Neurons, Cell Line, Transformed (PMID 40010429)
- mitoquinone inhibits the reaction [[cupric chloride results in increased abundance of Copper] inhibits the reaction [[[lead acetate results in increased abundance of Lead] which results in increased superoxide dismutase activity] which results in increased activity of SOD2 protein]], in Neurons, Cell Line, Transformed (PMID 40010429)
- mitoquinone inhibits the reaction [[lead acetate results in increased abundance of Lead] inhibits the reaction [[cupric chloride results in increased abundance of Copper] which results in increased superoxide dismutase activity]], in Neurons, Cell Line, Transformed (PMID 40010429)
- mitoquinone inhibits the reaction [[lead acetate results in increased abundance of Lead] inhibits the reaction [[[cupric chloride results in increased abundance of Copper] which results in increased superoxide dismutase activity] which results in increased activity of SOD1 protein]], in Neurons, Cell Line, Transformed (PMID 40010429)
- mitoquinone inhibits the reaction [[lead acetate results in increased abundance of Lead] inhibits the reaction [[[cupric chloride results in increased abundance of Copper] which results in increased superoxide dismutase activity] which results in increased activity of SOD2 protein]], in Neurons, Cell Line, Transformed (PMID 40010429)
- Resveratrol affects the reaction [Lead affects superoxide dismutase activity], in Liver (PMID 23424868)
- Resveratrol affects the reaction [Lead affects superoxide dismutase activity], in Kidney (PMID 23424868)
- tetrathiomolybdate inhibits the reaction [[cupric chloride results in increased abundance of Copper] inhibits the reaction [[lead acetate results in increased abundance of Lead] which results in increased superoxide dismutase activity]], in Neurons, Cell Line, Transformed (PMID 40010429)
- tetrathiomolybdate inhibits the reaction [[cupric chloride results in increased abundance of Copper] inhibits the reaction [[[lead acetate results in increased abundance of Lead] which results in increased superoxide dismutase activity] which results in increased activity of SOD1 protein]], in Neurons, Cell Line, Transformed (PMID 40010429)
- tetrathiomolybdate inhibits the reaction [[cupric chloride results in increased abundance of Copper] inhibits the reaction [[[lead acetate results in increased abundance of Lead] which results in increased superoxide dismutase activity] which results in increased activity of SOD2 protein]], in Neurons, Cell Line, Transformed (PMID 40010429)
- tetrathiomolybdate inhibits the reaction [[lead acetate results in increased abundance of Lead] inhibits the reaction [[cupric chloride results in increased abundance of Copper] which results in increased superoxide dismutase activity]], in Neurons, Cell Line, Transformed (PMID 40010429)
- [lead acetate results in increased abundance of Lead] which affects testosterone biosynthetic process, in Serum (PMID 36484981)
- [lead acetate results in increased abundance of Lead] which affects testosterone biosynthetic process, in Testis (PMID 36484981)
- [[lead acetate results in increased abundance of Lead] which affects testosterone biosynthetic process] which results in decreased abundance of Testosterone, in Serum (PMID 36484981)
- [[lead acetate results in increased abundance of Lead] which affects testosterone biosynthetic process] which results in decreased abundance of Testosterone, in Testis (PMID 36484981)
- Lead affects testosterone biosynthetic process, in Serum (PMID 32232643)
- [Lead affects testosterone biosynthetic process] which results in decreased abundance of Testosterone, in Serum (PMID 32232643)
- Taurine inhibits the reaction [[[lead acetate results in increased abundance of Lead] which affects testosterone biosynthetic process] which results in decreased abundance of Testosterone], in Serum (PMID 36484981)
- Taurine inhibits the reaction [[[lead acetate results in increased abundance of Lead] which affects testosterone biosynthetic process] which results in decreased abundance of Testosterone], in Testis (PMID 36484981)
- [lead nitrate results in increased abundance of Lead] which results in decreased ubiquinol-cytochrome-c reductase activity, in Insulin-Secreting Cells, Cells, Cultured, Mitochondria (PMID 33038468)
- [[lead acetate results in increased abundance of Lead] co-treated with [sodium arsenite results in increased abundance of Arsenic]] results in increased vacuole organization, in Sertoli Cells, Cell Line, Transformed (PMID 38157908)
- [lead acetate results in increased abundance of Lead] which results in increased vacuole organization, in Liver (PMID 38180308)
- [[Microplastics results in increased abundance of [Polyvinyl Chloride co-treated with Polyethylene]] co-treated with [lead acetate results in increased abundance of Lead]] results in increased vacuole organization, in Liver (PMID 38180308)
- [[Microplastics results in increased abundance of [Polyvinyl Chloride co-treated with Polyethylene]] co-treated with [lead acetate results in increased abundance of Lead]] results in increased vacuole organization, in Pancreas, Epithelial Cells (PMID 38180308)
- [lead chloride results in increased abundance of Lead] which results in decreased visual learning (PMID 30836164)
